Complex: Glutamate receptor 1 complex, metabotropic
Species: Homo sapiens
Database: CORUM
Synonyms: GRM1 homodimer
Functions: G protein-coupled receptor signaling pathway; G protein-coupled glutamate receptor signaling pathway; glutamate receptor activity
Cell line: COS-7 cells
Purification: fluorescent resonance energy transfer
Reference: PMID 20826542

Subunits (1):
- GRM1 (glutamate metabotropic receptor 1): Metabotropic glutamate receptor 1; 2 copies
